From Krebs to Clinic: Glutamine Metabolism to Cancer Therapy
From Krebs to Clinic: Glutamine Metabolism to Cancer Therapy. Brian J. Altman, et al. Nat Rev Cancer. ;16(10):619-634. PMC5484415, F3

Glutamate acts as a nitrogen donor for the transamination involved in the production of ‘dispensable amino acids’ alanine, aspartate, and serine through the actions of glutamic-oxaloacetic transaminase (GOT), glutamic pyruvate transaminase (GPT) and phosphoserine aminotransferase 1 (PSAT1), respectively. Glutamine can also act as a nitrogen donor for asparagine through asparagine synthetase (ASNS). In a reaction independent of transamination, proline can be synthesized by conversion of glutamate to pyrroline-5-carboxylate (P5C) by pyrroline-5-carboxylate synthase (P5CS; also known as aldehyde dehydrogenase 18 family member A1, (ALDH18A1)) and subsequently to proline by pyrroline-5-carboxylate reductase 1 (PYCR1) and PYCR2. Glutamine also contributes to the tripeptide glutathione (composed of glutamate, cysteine and glycine), which neutralizes the ROS H2O2. The first step in glutathione synthesis is the condensation of glutamate and cysteine through glutamate-cysteine ligase (GCL; not shown in the figure). Glutamine input directly contributes to the availability of cysteine and glycine for production of glutathione. Glutamate can be exchanged for cystine (which is quickly reduced to cysteine inside the cell) through the xCT antiporter (a heterodimer of SLC7A11 and SCL3A2), which has been shown to be important in a variety of cancers and has been considered as a drug target , . Glycine is next added by glutathione synthetase (GSS; not shown in the figure). Additionally, glutamate can contribute to glycine through transamination by PSAT1 into phosphoserine (pSer) and α-ketoglutarate (αKG) and subsequent conversion to glycine through serine hydroxymethyltransferase (SHMT; not shown in the figure) as part of the one-carbon metabolism pathway, which has been shown in numerous studies to be critical in cancer metabolism and is also reviewed in this Focus Issue by Dr. Karen Vousden , , . GLS, kidney-type glutaminase; GLS2, liver-type glutaminase; GLUD, glutamate dehydrogenase; OAA, oxaloacetate.

Text mining of the figure suggests these Homo sapiens genes: GLS, PSAT1, ASNS, GPT
